Candidate Homo sapiens genes, from OCR of the figure and alias matching: TLR1, MST1, TLR2, MROS, TLR4, MYD88, RAB27A

Caption: Myeloid cell specific functions via non-canonical pathways involving MST1/2 are shown. (a) Education by the endothelium (mediated via interactions with GPCR, LFA-1 and PECAM-1) induces MST1 and JFC1 dependent trafficking of Rab27a positive vesicles containing VLA-3, VLA-6 and NE. This mobilization is a prerequisite to overcome the basement membrane and successfully extravasate from postcapillary venules into inflamed tissue []. (b) Phagocytosis of bacteria leads to TLR/MyD88 mediated phosphorylation of MST1/2, increasing mitochondrial ROS (mROS) production []. *MST1 also mediates LC3 phosphorylation to regulate autophagy-mediated bacterial clearance in non-phagocytic cells [].
Paper: Non-canonical Hippo signaling in the regulation of leukocyte function. Angela R.M. Kurz, et al. Trends Immunol. 2018 Aug;39(8):656-669. PMC6528674, F4
Pathway figure: Non-canonical Hippo signaling in the regulation of leukocyte function
